Lipid IV(A) biosynthesis in Leptospira biflexa serovar Patoc (strain Patoc 1 / Ames)

Class: Glycolipid biosynthesis

Sub-pathway: lipid IV(A) from (3R)-3-hydroxytetradecanoyl-[acyl-carrier-protein] and UDP-N-acetyl-alpha-D-glucosamine
Step 2 of 6: UDP-3-O-acyl-N-acetylglucosamine deacetylase, gene lpxC (LBF_1813), UniProt B0S9V0, EC 3.5.1.108
  a UDP-3-O-[(3R)-3-hydroxyacyl]-N-acetyl-alpha-D-glucosamine + H2O = a UDP-3-O-[(3R)-3-hydroxyacyl]-alpha-D-glucosamine + acetate [RHEA:67816]
  Cofactors: Zn(2+)
  Function: Catalyzes the hydrolysis of UDP-3-O-myristoyl-N-acetylglucosamine to form UDP-3-O-myristoylglucosamine and acetate, the committed step in lipid A biosynthesis.
  Evidence for the pathway: by sequence model
Step 6 of 6: Tetraacyldisaccharide 4'-kinase, gene lpxK (LBF_0907), UniProt B0SDY8, EC 2.7.1.130
  a lipid A disaccharide + ATP = a lipid IVA + ADP + H(+) [RHEA:67840]
  Evidence for the pathway: by sequence model
